A drug

Properties
* Formula: C122H210N32O22. (C2H4O2)x
* Type: Peptide
* Sequence: Gly Ile Gly Lys Phe Leu Lys Lys Ala Lys Lys Phe Gly Lys Ala Phe Val Lys Ile Leu Lys Lys-NH2

Efficacy
* Antibacterial

This drug is Pexiganan acetate (USAN).
KEGG drug D05448
Also called: Cytolex (TN)

Comment
* bactericidal permeability increasing polypeptide
* Treatment of diabetic foot ulcer infections

Cross-references
* CAS: 172820-23-4
* PubChem: 47207117
